Automatic matches of the figure's words to Homo sapiens gene names (unchecked): UGP2, MYBL1

Caption: Starch synthesis (a) and degradation (b) in Mychonastes homosphaera. glgC: glucose-1-phosphate adenylyltransferase, WAXY: granule-bound starch synthase, glgA: starch synthase, glgB: glucan branching enzyme, ISA: isoamylase, R1: alpha-glucan, water dikinase, PWD: phosphoglucan, water dikinase, amyA: alpha-amylase, amyB: beta-amylase, malQ: 4-alpha-glucanotransferase, glgP: starch phosphorylase. Pathway reconstruction was performed for starch synthesis and starch degradation based on the KEGG database
Paper: Genome analyses provide insights into the evolution and adaptation of the eukaryotic Picophytoplankton Mychonastes homosphaera. Changqing Liu, et al. BMC Genomics. 2020;21:477. PMC7354681, F12
Pathway figure: Starch synthesis (a) and degradation (b) in Mychonastes homosphaera
